MNXR193193: reaction in the MetaNetX namespace

Reaction: a holo-[hydroxymethylbilane synthase] + hydroxymethylbilane = a [hydroxymethylbilane synthase] ES4 intermediate + H2O
Mass and charge balanced.
Compounds:
- a holo-[hydroxymethylbilane synthase] (MNXM1134427; metacycM:Holo-Hydroxymethylbilane-Synthase), C23H23N3O9S*2, charge -4, SMILES [*]N[C@@H](CSCC1=C(CC(=O)[O-])C(CCC(=O)[O-])=C(CC2=C(CC(=O)[O-])C(CCC(=O)[O-])=CN2)N1)C([*])=O
- hydroxymethylbilane (MNXM547; chebi:57845), C40H38N4O17, charge -8, SMILES O=C([O-])CCC1=CNC(CC2=C(CCC(=O)[O-])C(CC(=O)[O-])=C(CC3=C(CCC(=O)[O-])C(CC(=O)[O-])=C(CC4=C(CCC(=O)[O-])C(CC(=O)[O-])=C(CO)N4)N3)N2)=C1CC(=O)[O-]
- a [hydroxymethylbilane synthase] ES4 intermediate (MNXM1134438; metacycM:Hydroxymethylbilane-Synthase-ES4), C63H59N7O25S*2, charge -12, SMILES [*]N[C@@H](CSCC1=C(CC(=O)[O-])C(CCC(=O)[O-])=C(CC2=C(CC(=O)[O-])C(CCC(=O)[O-])=C(CC3=C(CC(=O)[O-])C(CCC(=O)[O-])=C(CC4=C(CC(=O)[O-])C(CCC(=O)[O-])=C(CC5=C(CC(=O)[O-])C(CCC(=O)[O-])=C(CC6=C(CC(=O)[O-])C(CCC(=O)[O-])=CN6)N5)N4)N3)N2)N1)C([*])=O
- H2O (WATER; mnx:WATER), H2O, charge 0, SMILES [H]O[H]

The same reaction in each source database:
- MetaCyc RXN-21525: a [hydroxymethylbilane synthase] ES4 intermediate + H2O => preuroporphyrinogen + a holo-[hydroxymethylbilane synthase]
